Caption: Differential metabolic gene expression. Metabolic pathway reconstructions in metagenome and metatranscriptome were analyzed using the KEGG mapper. Functions identified in the metagenome (MG-HS100+MS151+MS301) and metatranscriptome (MT-HS100+MS151+MS301). Blue: predicted functions exclusive in metagenome; purple: common in metagenome and metatranscriptome; red: exclusive in metatranscriptome. Black arrow head represents the functions in MT. Functions in individual data are shown in Supplementary .
Paper: Multiomic Strategies Reveal Diversity and Important Functional Aspects of Human Gut Microbiome. Ravi Ranjan, et al. Biomed Res Int. 2018;2018:6074918. PMC6280293, F8
Pathway figure: Differential metabolic gene expression
